Reaction: L-ala-gly (MNXM527713) [side 1] = L-ala-gly (MNXM527713) [side 2]
Mass and charge balanced. Transport between compartments.
Compounds:
- L-ala-gly (MNXM527713; seedM:cpd29694)

The same reaction in each source database:
- ModelSEED: L-ala-gly [inside] = L-ala-gly [outside]

Names: Dipeptide transport (ala-gly) (extracellular to periplasm); DIPEPAGtex; Dipeptide transport (ala-gly)

Source identifiers: ModelSEED rxn30263
MetaNetX MNXR179186
